Sensing Protein Quality in Cardiac Myocytes: p62 Triggers a Lysosomal Response
Sensing Protein Quality in Cardiac Myocytes: p62 Triggers a Lysosomal Response. Abhinav Diwan, et al. Circ Res. ;127(4):519-521. PMC7416846, Figure 1:

The multifunctional p62 protein is depicted with its essential domains and linked functions. Proteasome dysfunction transcriptionally induces p62 via undefined mechanisms, which dimerizes via the PB1 domain and binds to ubiquitinated proteins via the UBA domain to sequester them in protein aggregates. The LIR (LC3-interaction-region) binds to LC3 to bring ubiquitinated proteins and autophagic substrates into autophagosomes. p62 sequesters Keap1 via the KIR (Keap-1-interaction-region) to induce Nrf2 activation (not shown). Induction of p62 results in dephosphorylation of TFEB driven by TRPML1-mediated release of lysosomal calcium triggering activation of the calcineurin phosphatase. Dephosphorylated TFEB shuttles to the nucleus to drive transcription of autophagy-lysosome pathway proteins and triggers autophagy. The studies by Pan et al suggest that p62 interacts with mTOR to sequester it in protein aggregates away from the lysosome surface, which induces TFEB activation by preventing its tonic phosphorylation. Whether p62 directly affects TRPML1 function activates TFEB via other pathways, is not known. TFEB-mediated induction of autophagy degrades ubiquitinated proteins and aggregates (not shown) and removes proteasomes via autophagic degradation. Red arrows indicate upregulation, ‘+’ and ‘-’ depict increased and decreased protein levels, respectively. Dotted arrows depict speculative pathways, and ‘?’ indicates unknown mechanisms.

Text mining of the figure suggests these Homo sapiens genes: TFEB, PBRM1, CD300C, GEM, PPP3R2, PPP3CA, PPP3CB, PPP3CC, PPP3R1
